Ortholog: N-(sulfonatooxy)prop-2-enimidothioate sulfolyase
KEGG ortholog K26383
Symbol: TFP
EC: 4.8.1.8

[Reactions catalysed]
- N-(Sulfonatooxy)alkanimidothioate <=> Epithionitrile + Sulfate (R13785)
- N-(Sulfonatooxy)alkanimidothioate <=> Thiocyanate + Sulfate (R13784)
- N-(Sulfonatooxy)prop-2-enimidothioate <=> Prop-2-enylthiocyanate + Sulfate (R13133)
- N-(Sulfonatooxy)prop-2-enimidothioate <=> 2-(Thiiran-2-yl)acetonitrile + Sulfate (R13134)

[Pathways]
- Glucosinolate biosynthesis (map00966)
- Biosynthesis of secondary metabolites (map01110)

[Functional classification]
- Enzymes > 4. Lyases > 4.8  Nitrogen-oxygen lyases > 4.8.1  Hydro-lyases > 4.8.1.8  N-(sulfonatooxy)prop-2-enimidothioate sulfolyase

[References]
- Kuchernig JC et al. A thiocyanate-forming protein generates multiple products upon allylglucosinolate breakdown in Thlaspi arvense. Phytochemistry 72:1699-709 (2011) doi:10.1016/j.phytochem.2011.06.013
